Pentose and glucuronate interconversion in Salmonella paratyphi B (strain ATCC BAA-1250 / SPB7)

Class: Carbohydrate metabolism

Member: Uronate isomerase, gene uxaC (SPAB_03917), UniProt A9N4U7, EC 5.3.1.12
  D-glucuronate = D-fructuronate [RHEA:13049]
  aldehydo-D-galacturonate = keto-D-tagaturonate [RHEA:27702]
  Evidence for the pathway: by sequence model
Member: Mannonate dehydratase, gene uxuA (SPAB_03915), UniProt A9N4U5, EC 4.2.1.8
  D-mannonate = 2-dehydro-3-deoxy-D-gluconate + H2O [RHEA:20097]
  Cofactors: Fe(2+), Mn(2+)
  Function: Catalyzes the dehydration of D-mannonate.
  Evidence for the pathway: by sequence model
